# DPPA3 (developmental pluripotency associated 3)

Organism: Homo sapiens
Source: CollecTRI2
Regulator class: candidate transcription cofactor
Content: signed links from curated resources and from text mining of abstracts (ExTRI2); counts in brackets are statements of an increase or a decrease

Activated targets (2):
- DAXX (death domain associated protein): ExTRI2; PMID 26325466
- KIT (KIT proto-oncogene, receptor tyrosine kinase): ExTRI2; PMID 33835049

Repressed targets (4):
- DNMT3A (DNA methyltransferase 3 alpha): ExTRI2; PMID 37171679
- FOXM1 (forkhead box M1): ExTRI2; PMID 37537841
- NANOG (Nanog homeobox): ExTRI2 (1 up, 1 down); PMID 19477878, 35477484, 20034424
- UHRF1 (ubiquitin like with PHD and ring finger domains 1): ExTRI2 (1 up, 1 down); PMID 36420895, 35477484

Targets with no sign in the literature, given a positive sign by the database's default rules (4):
- JAK2 (Janus kinase 2): ExTRI2; PMID 21786403
- DIO3 (iodothyronine deiodinase 3): ExTRI2; PMID 25613421
- NPM1 (nucleophosmin 1): ExTRI2; PMID 21786403
- DLK1 (delta like non-canonical Notch ligand 1): ExTRI2; PMID 25613421
